CAMK2N1 (Homo sapiens): relations recorded in Comparative Toxicogenomics Database
This database curates links between chemicals and genes. Its gene-to-gene pairs are inferred by rule, often only because both genes are linked to the same chemical, so the cited papers may not show a direct effect.

CAMK2N1 has its expression controlled by NOG [PMID 27188386].
CAMK2N1 is affected by 17beta-estradiol [PMID 16474171, 19167446, 20660070, 31614463, 32622090]; 5-aza-2'-deoxycytidine [PMID 23300844]; 8-Br-cAMP [PMID 22079614]; Enterolactone [PMID 19167446]; N(alpha)-methyl-L-tryptophan [PMID 31054353]; Resveratrol [PMID 19167446]; S-(1,2-dichlorovinyl)-L-cysteine [PMID 35811015]; aldehyde [PMID 25014914]; all-trans-retinoic acid [PMID 21934132, 23724009, 33167477]; arsenite(3-) [PMID 23974009]; benzo[a]pyrene [PMID 27901495, 32234424]; bisphenol A [PMID 16474171, 25181051, 30903817]; butanal [PMID 26079696]; cadmium atom [PMID 35301059]; caffeine [PMID 35688186]; carbamazepine [PMID 25979313]; cisplatin [PMID 23300844, 27392435]; cobalt dichloride [PMID 19320972]; coumestrol [PMID 19167446]; cyclosporin A [PMID 19770486, 20106945]; cytarabine [PMID 21198554]; dimethylarsinous acid [PMID 23487506]; dorsomorphin [PMID 27188386]; entinostat [PMID 26272509, 27188386]; fulvestrant [PMID 31601247].
CAMK2N1 is affected by genistein [PMID 16474171]; lead(0) [PMID 28903495, 31636367]; lipopolysaccharide [PMID 35811015]; menadione [PMID 20044591]; mercury dibromide [PMID 26272509, 27188386]; methylmercury chloride [PMID 28001369]; nickel atom [PMID 25583101]; p-chloromercuribenzoic acid [PMID 26272509, 27188386]; paracetamol [PMID 22230336]; pentanal [PMID 26079696]; phenobarbital [PMID 19159669, 23091169]; phenylmercury acetate [PMID 26272509, 27188386]; polychlorobiphenyl [PMID 16474171]; progesterone [PMID 20660070]; propanal [PMID 26079696]; rotenone [PMID 29955902]; silicon dioxide [PMID 25895662]; sodium arsenite [PMID 29301061, 36209798, 37682722]; sodium dodecyl sulfate [PMID 31734321]; sulforaphane [PMID 31838189]; sunitinib [PMID 31533062]; temozolomide [PMID 31758290]; tert-butyl hydroperoxide [PMID 15336504]; trichostatin A [PMID 24935251, 26272509, 27188386]; triclosan [PMID 30510588].
CAMK2N1 is affected by valproic acid [PMID 17963808, 19101580, 23179753, 24935251, 25979313, 26272509 and 2 more]; zoledronic acid [PMID 24714768].